A biochemical reaction

Equation:
1,2-Dibromoethane + NADPH + Oxygen + H+ <=> 2-Bromoacetaldehyde + NADP+ + H2O + Hydrobromic acid

Compounds:
H2O (C00001, H2O)
NADPH (C00005, C21H30N7O17P3)
NADP+ (C00006, C21H29N7O17P3)
Oxygen (C00007, O2)
H+ (C00080, H)
1,2-Dibromoethane (C11088, C2H4Br2)
Hydrobromic acid (C13645, HBr)
2-Bromoacetaldehyde (C14870, C2H3BrO)

Substrate-product pairs:
NADPH / NADP+ (RC00001)
1,2-Dibromoethane / 2-Bromoacetaldehyde (RC01740)

Pathways:
Metabolism of xenobiotics by cytochrome P450 (map00980)

Name of this reaction: 1,2-dibromoethane,NADPH:oxygen oxidoreductase (RH-hydroxylating or -epoxidizing)
KEGG reaction R07112

Enzymes:
(EC 1.14.14.-)

Orthologs:
cytochrome P450 family 2 subfamily E1 (CYP2E1, K07415): human CYP2E1

Comment:
CYP2E1
2 steps reaction
